MNXR200174: reaction in the MetaNetX namespace

Reaction: diphosphate (MNXM11) + L-pipecolate adenylate (MNXM1559954) = H(+) (MNXM1) + ATP (MNXM3) + L-pipecolate (MNXM684)
Mass and charge balanced.
Compounds:
- diphosphate (MNXM11; chebi:33019), HO7P2, charge -3, SMILES [H]OP(=O)([O-])OP(=O)([O-])[O-]
- L-pipecolate adenylate (MNXM1559954; metacycM:CPD-26190), C16H23N6O8P, charge 0, SMILES NC1=C2N=CN([C@@H]3O[C@H](COP(=O)([O-])OC(=O)[C@@H]4CCCC[NH2+]4)[C@@H](O)[C@H]3O)C2=NC=N1
- H(+) (MNXM1; mnx:PROTON), H, charge 1, SMILES [H+]
- ATP (MNXM3; chebi:30616), C10H12N5O13P3, charge -4, SMILES NC1=NC=NC2=C1N=CN2[C@@H]1O[C@H](COP(=O)([O-])OP(=O)([O-])OP(=O)([O-])[O-])[C@@H](O)[C@H]1O
- L-pipecolate (MNXM684; chebi:61185), C6H11NO2, charge 0, SMILES O=C([O-])[C@@H]1CCCC[NH2+]1

The same reaction in each source database:
- MetaCyc RXN-23634: L-pipecolate + ATP + H+ => L-pipecolate adenylate + diphosphate
